Curated chemical-gene interactions, Comparative Toxicogenomics Database
Organism: Drosophila melanogaster

The compound results in decreased expression of mRNA:
- Acp36DE, SP (PMID 17618723)

The compound results in decreased expression of protein:
- SP (PMID 17618723)

Compound: Chlorpyrifos (MeSH D004390)
